Pathway figure: Diffuse large B-cell lymphoma with combined TP53 mutation and MIR34A methylation: Another “double hit” lymphoma with very poor outcome?
Paper: Diffuse large B-cell lymphoma with combined TP53 mutation and MIR34A methylation: Another “double hit” lymphoma with very poor outcome?. Fazila Asmar, et al. Oncotarget. 2014 Apr;5(7):1912-1925. PMC4039115, F5
Text mining of the figure suggests these Homo sapiens genes: TP53, ELK1, SIRT1, MYC, BCL2, FOXP1, CCND1, CDK6, CDK4
Text mining of the figure suggests these Mus musculus genes: Elk1, Sirt1, Myc, Bcl2, Foxp1, Ccnd1, Cdk6, Cdk4

Caption: Oncogenic stress or DNA damage may activate p53 leading to cell cycle arrest, senescense and/or apoptosis. This is mediated via its downstream effectors miR34A -B and -C, which in turn downregulate known DLBCL proto-oncogenes. Our data indicate that DLBCL cells with concomitant TP53 mutation and MIR34A methylation have a growth advantage compared to “single-hit” tumors, suggesting that in DLBCL miR-34A may also be upregulated independently of p53 by oncogenic stress, probably via the ERK/ELK pathway as suggested by Christoffersen et al [].
